Text mining of the figure suggests these Homo sapiens genes: PLD2, PLD5, PLD4, PLD6, PLD1, PLD3

Caption: Schematic presentation of the pathways of glycolysis modified from Ref. (). The main points of the glycolysis chains involved in Tarui disease and McArdle disease are presented. The pathways may pass forward or backward. The black arrow indicates that glycolysis disrupted by Tarui disease can continue through pentose phosphate pathway (PPP) at glyceraldehyde-3 phosphate. The dotted arrow: fructose 6-phosphate accumulates because of Tarui disease, and its metabolism may continue in the PPP pathway, from where it may enter in protein or nucleic acid synthesis. Increase of synthesis of proteins or nucleotides means also increase of products of their metabolism, increasing, e.g., the production of ammonia. Some enzyme names and products of the glycolysis chain have been left away to get the figure more feasible to the present purpose. UDPG, uridine diphosphoglucose.
Paper: Unique Exercise Lactate Profile in Muscle Phosphofructokinase Deficiency (Tarui Disease); Difference Compared with McArdle Disease. Päivi Piirilä, et al. Front Neurol. 2016;7:82. PMC4885106, F2
Pathway figure: Schematic presentation of the pathways of glycolysis modified from Ref
